iECBD_1354: penicillin breakdown
Organism: Escherichia coli 'BL21-Gold(DE3)pLysS AG'
2 reactions and 4 genes.

1. 6 aminopenicillanic acid transport via outer membrane porin (6APAt1)
   6 Aminopenicillanic acid [extracellular space] <=> 6 Aminopenicillanic acid [periplasm]
   Genes: ECBD_3378 or ECBD_2666 or ECBD_2247 or ompC

2. Penicillin transport via outer membrane porin (PENGt1)
   Penicillin G [extracellular space] <=> Penicillin G [periplasm]
   Genes: ECBD_3378 or ECBD_2666 or ECBD_2247 or ompC

Genes: ECBD_3378, ECBD_2666, ECBD_2247, ompC